# PTAFR, platelet-activating factor receptor (Macaca mulatta)

Lipid-related gene in the LIPID MAPS Proteome Database (LMP014717). Gene ID 716788. UniProt F7HEP3.

Synonyms: PAFr; PAF-R;
Alternate names: platelet-activating factor receptor;
Map Location: chromosome:1
Similarity: Belongs to the G-protein coupled receptor 1 family.
KEGG pathways: Calcium signaling pathway; Neuroactive ligand-receptor interaction; Staphylococcus aureus infection
GO function: lipopolysaccharide binding (IEA); lipopolysaccharide receptor activity (IEA); phospholipid binding (IEA); platelet activating factor receptor activity (IEA)
GO process: chemotaxis (IEA); cytokine production (IEA); inflammatory response (IEA); inositol trisphosphate biosynthetic process (IEA); phosphatidylinositol-mediated signaling (IEA)
GO component: integral component of membrane (IEA)
Domains: G protein-coupled receptor, rhodopsin-like; GPCR, rhodopsin-like, 7TM; Platelet-activating factor receptor